L-leucine catabolic process (Dmel)
GO-CAM causal activity model. Organism: Drosophila melanogaster.
Gene products: Bcat, Bckdha, Bckdhb, CG8778, Dbct, Dld, Hmgcl, Ivd, Mccc1, Mccc2

Activities in causal order:
1. L-leucine:2-oxoglutarate transaminase activity, enabled by Bcat [mutant phenotype: PMID 33889813]
   L-leucine zwitterion => 4-methyl-2-oxopentanoate [PMID 33889813]
   occurs in: mitochondrial matrix [GO_REF:0000024]
   part of: L-leucine catabolic process [PMID 39838082]

2. branched-chain 2-oxo acid dehydrogenase activity, enabled by Bckdhb [sequence similarity: GO_REF:0000024]
   input: 4-methyl-2-oxopentanoate
   occurs in: mitochondrion [GO_REF:0000024]
   part of: L-leucine catabolic process [PMID 39838082]
   provides input for step 4 (Dbct dihydrolipoamide branched chain acyltransferase activity) [sequence similarity: GO_REF:0000024]

3. branched-chain 2-oxo acid dehydrogenase activity, enabled by Bckdha [sequence similarity: GO_REF:0000024]
   input: 4-methyl-2-oxopentanoate
   occurs in: mitochondrion [GO_REF:0000024]
   part of: L-leucine catabolic process [PMID 39838082]
   provides input for step 4 (Dbct dihydrolipoamide branched chain acyltransferase activity) [sequence similarity: GO_REF:0000024]

4. dihydrolipoamide branched chain acyltransferase activity, enabled by Dbct [author statement without traceable support: PMID 32680850]
   occurs in: mitochondrion [GO_REF:0000024]
   output: isovaleryl-CoA(4-) [PMID 32680850]
   part of: L-leucine catabolic process [PMID 39838082]
   provides input for step 9 (Dld dihydrolipoyl dehydrogenase (NADH) activity) [author statement without traceable support: PMID 32680850]

5. 3-methylbutanoyl-CoA dehydrogenase activity, enabled by Ivd [sequence similarity: GO_REF:0000024]
   isovaleryl-CoA(4-) => 3-methylbut-2-enoyl-CoA(4-) [GO_REF:0000024]
   occurs in: mitochondrial matrix [GO_REF:0000024]
   part of: L-leucine catabolic process [GO_REF:0000024]

6. methylcrotonoyl-CoA carboxylase activity, enabled by methylcrotonoyl-CoA carboxylase complex (made of Mccc1, Mccc2) [mutant phenotype: PMID 17374649]
   3-methylbut-2-enoyl-CoA(4-) => trans-3-methylglutaconyl-CoA(5-) [PMID 17374649]
   occurs in: mitochondrial matrix [GO_REF:0000024]
   part of: L-leucine catabolic process [GO_REF:0000024]

7. methylglutaconyl-CoA hydratase activity, enabled by CG8778 [sequence similarity: GO_REF:0000024]
   trans-3-methylglutaconyl-CoA(5-) => (3S)-3-hydroxy-3-methylglutaryl-CoA(5-) [GO_REF:0000024]
   occurs in: mitochondrion [GO_REF:0000024]
   part of: L-leucine catabolic process [GO_REF:0000024]

8. hydroxymethylglutaryl-CoA lyase activity, enabled by Hmgcl [sequence similarity: GO_REF:0000024]
   (3S)-3-hydroxy-3-methylglutaryl-CoA(5-) => acetoacetate + acetyl-CoA(4-) [GO_REF:0000024]
   occurs in: mitochondrion [GO_REF:0000024]
   part of: L-leucine catabolic process [GO_REF:0000024]

9. dihydrolipoyl dehydrogenase (NADH) activity, enabled by Dld [sequence similarity: GO_REF:0000024]
   occurs in: mitochondrial matrix [GO_REF:0000024]
   part of: L-leucine catabolic process [PMID 39838082]